L-homocysteine biosynthesis in Herminiimonas arsenicoxydans

Class: Amino-acid biosynthesis

Sub-pathway: L-homocysteine from S-adenosyl-L-homocysteine
Step 1 of 1: Adenosylhomocysteinase, gene ahcY (HEAR2950), UniProt A4G975, EC 3.13.2.1
  S-adenosyl-L-homocysteine + H2O = L-homocysteine + adenosine [RHEA:21708]
  Cofactors: NAD(+)
  Location: Cytoplasm
  Function: May play a key role in the regulation of the intracellular concentration of adenosylhomocysteine.
  Evidence for the pathway: by sequence model
